GW 4064
Macaca fascicularis, Comparative Toxicogenomics Database, MeSH C412815

Interactions in context:
- GW 4064 binds to and results in increased activity of NR1H4 protein (PMID 22918042)
